Ligand: [3H]OT (human, mouse, rat)
Type: peptide

Targets:
- OT receptor [OXTR] (agonist, full agonist; pKd 8.2-9.5; human; PMID 7774575, 7921228, 7475979, 6278592)
- V1A receptor [AVPR1A] (agonist, full agonist; pKd 6.9; human; PMID 9334232)
- V1B receptor [AVPR1B] (agonist, full agonist; pKd 5.8; human; PMID 9322919)
- V2 receptor [AVPR2] (agonist, full agonist; pKd 5.8; human)